APEX1
Type: protein
Organism: Homo sapiens
Identifier: P27695
Protein name: DNA repair nuclease/redox regulator APEX1

Targets:
- APEX1 up-regulates Base-excision_repair (phenotype) (indirect). PMID 23545420
- APEX1 increases the expression of SLC5A5 by transcriptional regulation. PMID 14630715
- APEX1 increases the expression of TG by transcriptional regulation. PMID 9813166
- APEX1 represses the expression of CYP11B2 by transcriptional regulation (indirect). PMID 22652909